EC 5.6.2.2: DNA topoisomerase (ATP-hydrolysing) (BRENDA) (part 2 of 13)

Saijo, M.; Enomoto, T.; Hanaoka, F.; Ui, M. Purification and characterization of type II DNA topoisomerase from mouse FM3A cells: phosphorylation of topoisomerase II and modification of its activity (1990), Biochemistry, 29, 583-590.
Organisms: Mus musculus
Substrates and products: dATP can substitute for ATP. ITP is slightly effective at 5-10 mM; network of DNA rings + ATP + H2O -> monomeric DNA circles + ADP + phosphate (decatenation); supercoiled DNA + ATP + H2O -> catenated DNA networks + ADP + phosphate (catenation); supercoiled DNA + ATP + H2O -> relaxed DNA + ADP + phosphate (relaxation)
Metals and ions: Mg2+ (required)
Activators (+): phosphorylation by protein kinase increases the activity by 8.6fold over that of the unmodified enzyme
Inhibitors (-): 4'-(9-acridinylamino)methansulfon-m-anisidide (epipodophyllotoxin-resistant line, VpmR-5, is not inhibited); actinomycins (actinomycin D); camptothecin; coumermycin; Ethidium bromide; Nalidixic acid; novobiocin
Source tissue: FM3A cell
Subunits: two bands of MW 167000 and 151000 are detected by SDS-PAGE

Sullivan, D.M.; Latham, M.D.; Rowe, T.C.; Ross, W.E. Purification and characterization of an altered topoisomerase II from a drug-resistant Chinese hamster ovary cell line (1989), Biochemistry, 28, 5680-5687.
Organisms: Cricetulus griseus
Substrates and products: network of DNA rings + ATP + H2O -> monomeric DNA circles + ADP + phosphate (decatenation); supercoiled DNA + ATP + H2O -> catenated DNA networks + ADP + phosphate (catenation); supercoiled DNA + ATP + H2O -> relaxed DNA + ADP + phosphate (relaxation)
Inhibitors (-): 4'-(9-acridinylamino)methansulfon-m-anisidide (epipodophyllotoxin-resistant line, VpmR-5, is not inhibited); etoposide
Source tissue: ovary cell line (wild type and epipodophyllotoxin-resistant line VpmR-5)
Subunits: x * 170000, SDS-PAGE
Molecular weight: 170000 Da (x * 170000, SDS-PAGE)
Storage: -70°C, 10% glycerol, stable for at least 6 months

Lamhasni, S.; Larsen, A.K.; Barray, M.; Monnot, M.; DeLain, E.; Fermandjian, S. Changes of self-association, secondary structure, and biological activity properties of topoisomerase II under varying salt conditions (1995), Biochemistry, 34, 3632-3639.
Organisms: Saccharomyces cerevisiae
Substrates and products: network of DNA rings + ATP + H2O -> monomeric DNA circles + ADP + phosphate (decatenation); supercoiled DNA + ATP + H2O -> catenated DNA networks + ADP + phosphate (catenation); supercoiled DNA + ATP + H2O -> relaxed DNA + ADP + phosphate (relaxation)
Subunits: dimer (1 * or 2 * 150000, the proportions of monomers and dimers in the monomer-dimer equilibrium strongly depends on both the protein concentration and the salt concentration); monomer (1 * or 2 * 150000, the proportions of monomers and dimers in the monomer-dimer equilibrium strongly depends on both the protein concentration and the salt concentration)
Molecular weight: 150000 Da (1 * or 2 * 150000, the proportions of monomers and dimers in the monomer-dimer equilibrium strongly depends on both the protein concentration and the salt concentration)

Arndt-Jovin, D.J.; Udvardy, A.; Garner, M.M.; Ritter, S.; Jovin, T.M. Z-DNA binding and inhibition of GTP of Drosophila topoisomerase II (1993), Biochemistry, 32, 4862-4872.
Organisms: Drosophila melanogaster
Natural substrates and products: the Z-DNA binding activity of undegraded topoisomerase II may be important in targeting the enzyme both to structural motifs required for chromatin organization and to sites of local supercoiling
Substrates and products: enzyme binds Z-DNA with an affinity 2 orders of magnitude greater than that for B-DNA; network of DNA rings + ATP + H2O -> monomeric DNA circles + ADP + phosphate (decatenation); supercoiled DNA + ATP + H2O -> catenated DNA networks + ADP + phosphate (catenation); supercoiled DNA + ATP + H2O -> relaxed DNA + ADP + phosphate (relaxation)
Inhibitors (-): GTP (allosteric inhibition); GTP-gamma-S (allosteric inhibition); Z-DNA (inhibits relaxation of closed circular supercoiled DNA)
Source tissue: embryo; tissue culture

Thomsen, B.; Bendixen, C.; Lund, K.; Andersen, A.H.; Sorensen, B.S.; Westergaard, O. Characterization of the interaction between topoisomerase II and DNA by transcriptional footprinting (1990), J. Mol. Biol., 215, 237-244.
Organisms: Bos taurus
Protein: calf
Substrates and products: characterization of the interaction between topoisomerase II and DNA by transcription footprinting; network of DNA rings + ATP + H2O -> monomeric DNA circles + ADP + phosphate (decatenation); supercoiled DNA + ATP + H2O -> catenated DNA networks + ADP + phosphate (catenation); supercoiled DNA + ATP + H2O -> relaxed DNA + ADP + phosphate (relaxation)
Source tissue: thymus

Hung, F.; Luo, D.; Sauve, D.M.; Muller, M.T.; Roberge, M. Characterization of topoisomerase II-DNA interaction and identification of a DNA-binding domain by ultraviolet laser crosslinking (1996), FEBS Lett., 380, 127-132.
Organisms: Saccharomyces cerevisiae
Substrates and products: characterization of the interaction of topoisomerase II with DNA and identification of a DNA-binding domain, conserved DNA-binding mechanism; network of DNA rings + ATP + H2O -> monomeric DNA circles + ADP + phosphate (decatenation); supercoiled DNA + ATP + H2O -> catenated DNA networks + ADP + phosphate (catenation); supercoiled DNA + ATP + H2O -> relaxed DNA + ADP + phosphate (relaxation)

Frere-Gallois, V.; Krebs, D.; Scala, D.; Troalen, F.; Fermandjian, S. Peptide fragments of DNA topoisomerase II with helix-forming and coiled-coil-forming properties act as inhibitors of the enzyme (1979), Eur. J. Biochem., 249, 142-148.
Organisms: Saccharomyces cerevisiae
Substrates and products: network of DNA rings + ATP + H2O -> monomeric DNA circles + ADP + phosphate (decatenation); supercoiled DNA + ATP + H2O -> catenated DNA networks + ADP + phosphate (catenation); supercoiled DNA + ATP + H2O -> relaxed DNA + ADP + phosphate (relaxation)
Inhibitors (-): Peptide fragments of DNA topoisomerase II with helix-forming and coiled-coil-forming properties

Benedetti, P.; Baldi, M.I.; Mattoccia, E.; Tocchini-Valentini, G.P. Purification and characterization of Xenopus laevis topoisomerase II (1983), EMBO J., 2(8), 1303-1308.
Organisms: Xenopus laevis
Substrates and products: ATP hydrolysis; network of DNA rings + ATP + H2O -> monomeric DNA circles + ADP + phosphate (decatenation); supercoiled DNA + ATP + H2O -> catenated DNA networks + ADP + phosphate (catenation; product: in presence of spermine circular DNA is catenated to dimers, trimer and a network); supercoiled DNA + ATP + H2O -> relaxed DNA + ADP + phosphate (relaxation)
Metals and ions: K+ (catenation reaction is very sensitive to ionic strength, being optimal in the range 20-30 mM KCl or 20-50 mM NH4Cl); Mg2+ (required); NH4Cl (catenation reaction is very sensitive to ionic strength, being optimal in the range 20-30 mM KCl or 20-50 mM NH4Cl)
Activators (+): spermidine (stimulates catenation reaction)
Localisation: nucleus
Source tissue: oocyte
Molecular weight: 175000 Da (sucrose density gradient centrifugation)
Storage: -70°C, partially purified enzyme is stable for at least 3 months. Purified enzyme loses 50% of its activity after 3 d

Austin, C.A.; Marsh, K.L.; Wasserman, R.A.; Willmore, E.; Sayer, P.J.; Wang, J.C.; Fisher, L.M. Expression, domain structure, and enzymatic properties of an active recombinant human DNA topoisomerase IIbeta (1995), J. Biol. Chem., 270, 15739-15746.
Organisms: Homo sapiens
Substrates and products: network of DNA rings + ATP + H2O -> monomeric DNA circles + ADP + phosphate (decatenation); supercoiled DNA + ATP + H2O -> catenated DNA networks + ADP + phosphate (catenation); supercoiled DNA + ATP + H2O -> relaxed DNA + ADP + phosphate (relaxation); supercoiled DNA + ATP + H2O -> relaxed DNA + ADP + phosphate (ATP-dependent relaxation of supercoiled pBR322 DNA)
Subunits: x * 175000, SDS-PAGE
Molecular weight: 175000 Da (x * 175000, SDS-PAGE)
Thermal stability: 4 °C (25 h, stable); 25 °C (24 h, stable); 37 °C (activity begins to decrease after 8 h incubation)
Cloning: topoisomerase IIbeta overexpressed in Saccharomyces cerevisiae
Purification: topoisomerase IIbeta

Bergerat, A.; Gadelle, D.; Forterre, P. Purification of a DNA topoisomerase II from the hyperthermophilic archaeon Sulfolobus shibatae (1994), J. Biol. Chem., 269, 27663-27669.
Organisms: Saccharolobus shibatae
Substrates and products: changes the linking number of a closed circular molecule by an increment of two; network of DNA rings + ATP + H2O -> monomeric DNA circles + ADP + phosphate (decatenation); network of DNA rings + ATP + H2O -> monomeric DNA circles + ADP + phosphate (enzyme is more efficient in decatenation than relaxation); supercoiled DNA + ATP + H2O -> catenated DNA networks + ADP + phosphate (catenation); supercoiled DNA + ATP + H2O -> relaxed DNA + ADP + phosphate (relaxation); supercoiled DNA + ATP + H2O -> relaxed DNA + ADP + phosphate (ATP-dependent relaxation of negative and positive supercoils)
Metals and ions: Mg2+ (required); Mg2+ (Mg2+ is effective in the concentration range 1-40 mM, optimal concentration is around 30 mM)
Activators (+): spermidine (stimulates)
Inhibitors (-): (1S,3S)-3-acetyl-3,5,12-trihydroxy-10-methoxy-6,11-dioxo-1,2,3,4,6,11-hexahydrotetracen-1-yl 3-amino-2,3,6-trideoxy-alpha-L-lyxo-hexopyranoside; 4'-(9-acridinylamino)methansulfon-m-anisidide; 4'-(9-acridinylamino)methansulfon-o-anisidide; Amsarcines; coumermycin (no inhibition); doxorubicin; ellipticines; NaCl (above 100 mM); novobiocin (no inhibition); quinolones (e.g. CP-115,953)
Subunits: tetramer (2 * 47000 + 2 * 60000, SDS-PAGE)
Molecular weight: 47000 Da (2 * 47000 + 2 * 60000, SDS-PAGE); 60000 Da (2 * 47000 + 2 * 60000, SDS-PAGE); 230000 Da (gel filtration, sucrose density gradient centrifugation)
Temperature optimum: 70-80 °C
Temperature range: 50-80 °C (50°C: no activity, 70-80°C: maximal activity)
Thermal stability: 65 °C (pH 7, enzyme concentration 90 ng/ml, less than 15% loss of activity after 40 min); 80 °C (pH 7, enzyme concentration 90 ng/ml, half-life: about 35 min. At an enzyme concentration of 900 ng/ml less than 20% loss of activity after 40 min); 95 °C (pH 7, enzyme concentration 90 ng/ml, more than 90% inactivation after 5 min)
Storage: 4°C, 50 mM potassium phosphate buffer, 1 mM EDTA, 1 mM DTT, 0.0005% Triton X-100

Osheroff, N. Eukaryotic topoisomerase II. Characterization of enzyme turnover (1986), J. Biol. Chem., 261, 9944-9950.
Organisms: Drosophila melanogaster
Reaction and mechanism: ATP-dependent breakage, passage and rejoining of double-stranded DNA (characterization of interactions between topoisomerase II and DNA which occurs after DNA strand passage but before enzyme turnover)
Substrates and products: network of DNA rings + ATP + H2O -> monomeric DNA circles + ADP + phosphate (decatenation); supercoiled DNA + ATP + H2O -> catenated DNA networks + ADP + phosphate (catenation); supercoiled DNA + ATP + H2O -> relaxed DNA + ADP + phosphate (relaxation)

Melendy, T.; Ray, D.S. Novobiocin affinity purification of a mitochondrial type II topoisomerase from the trypanosomatid Crithidia fasciculata (1989), J. Biol. Chem., 264, 1870-1876.
Organisms: Crithidia fasciculata
Natural substrates and products: localization of the enzyme within the single mitochondrion suggests an important role of the enzyme in kinetoplast DNA replication
Substrates and products: network of DNA rings + ATP + H2O -> monomeric DNA circles + ADP + phosphate (decatenation); supercoiled DNA + ATP + H2O -> catenated DNA networks + ADP + phosphate (catenation); supercoiled DNA + ATP + H2O -> relaxed DNA + ADP + phosphate (relaxation); supercoiled DNA + ATP + H2O -> relaxed DNA + ADP + phosphate (ATP-dependent relaxation)
Metals and ions: K+ (requires 0.08-0.15 M NaCl or KCl, in the presence of 20 mM Tris-HCl and 5 mM MgCl2); Mg2+ (required); Mg2+ (effective at 0.1-8 mM MgCl2); NaCl (requires 0.08-0.15 M NaCl or KCl, in the presence of 20 mM Tris-HCl and 5 mM MgCl2)
Inhibitors (-): 4'-(9-acridinylamino)methansulfon-m-anisidide; Berenil; coumermycin; ellipticines; Ethidium bromide; etoposide; NEM; novobiocin; Teniposide
Localisation: mitochondrion
Subunits: dimer (2 * 132000, SDS-PAGE)
Molecular weight: 132000 Da (2 * 132000, SDS-PAGE); 264000 Da (gel filtration, glycerol density gradient sedimentation)
pH optimum: 6.5-8.8
Purification: novobiocin affinity purification

Sato, M.; Ishida, R.; Narita, T.; Kato, J.I.; Ikeda, H.; Fukazawa, H.; Andoh, T. Interaction of the DNA topoisomerase II catalytic inhibitor meso-2,3-bis(3,5-dioxopiperazine-1-yl)butane (ICRF-193), a bisdioxopiperazine derivative, with the conserved region(s) of eukaryotic but not prokaryotic enzyme (1997), Biochem. Pharmacol., 54, 545-550.
Organisms: Bos taurus, Brassica oleracea, Drosophila melanogaster, Escherichia coli, Homo sapiens, Schizosaccharomyces pombe, Xenopus laevis
Protein: calf [Bos taurus]; cauliflower [Brassica oleracea]
Substrates and products: network of DNA rings + ATP + H2O -> monomeric DNA circles + ADP + phosphate (decatenation) [Drosophila melanogaster, Escherichia coli, Homo sapiens, Bos taurus, Xenopus laevis, Schizosaccharomyces pombe, Brassica oleracea]; supercoiled DNA + ATP + H2O -> catenated DNA networks + ADP + phosphate (catenation) [Drosophila melanogaster, Escherichia coli, Homo sapiens, Bos taurus, Xenopus laevis, Schizosaccharomyces pombe, Brassica oleracea]; supercoiled DNA + ATP + H2O -> relaxed DNA + ADP + phosphate (relaxation) [Drosophila melanogaster, Escherichia coli, Homo sapiens, Bos taurus, Xenopus laevis, Schizosaccharomyces pombe, Brassica oleracea]
Inhibitors (-): meso-2,3-Bis(3,5-dioxopiperazine-1-yl)butane [Bos taurus, Brassica oleracea, Drosophila melanogaster, Homo sapiens, Schizosaccharomyces pombe, Xenopus laevis]
Source tissue: placenta [Homo sapiens]; thymus [Bos taurus]

Catchpoole, D.R.; Stewart, B.W. Inhibition of topoisomerase II by aurintricarboxylic acid: implications for mechanisms of apoptosis (1994), Anticancer Res., 14, 853-856.
Organisms: Homo sapiens
Substrates and products: network of DNA rings + ATP + H2O -> monomeric DNA circles + ADP + phosphate (decatenation); supercoiled DNA + ATP + H2O -> catenated DNA networks + ADP + phosphate (catenation); supercoiled DNA + ATP + H2O -> relaxed DNA + ADP + phosphate (relaxation)
Inhibitors (-): aurintricarboxylic acid
Source tissue: placenta

Assairi, L.M. DNA unknotting activity (DNA topoisomerase II) isolated from a thermophilic archaebacterium Sulfolobus is inhibited by novobiocin. Partial purification, identification of the two subunits and characteristics of the enzyme (1994), Biochim. Biophys. Acta, 1219, 107-114.
Organisms: Sulfolobus sp., Sulfolobus sp. B12
Substrates and products: network of DNA rings + ATP + H2O -> monomeric DNA circles + ADP + phosphate (decatenation) [Sulfolobus sp., Sulfolobus sp. B12]; supercoiled DNA + ATP + H2O -> catenated DNA networks + ADP + phosphate (catenation) [Sulfolobus sp., Sulfolobus sp. B12]; supercoiled DNA + ATP + H2O -> relaxed DNA + ADP + phosphate (relaxation; product: ADP is cleaved to ADP and phosphate) [Sulfolobus sp., Sulfolobus sp. B12]; supercoiled DNA + ATP + H2O -> relaxed DNA + ADP + phosphate (ATP-dependent relaxation of negative and positive supercoils; product: ADP is cleaved to ADP and phosphate) [Sulfolobus sp., Sulfolobus sp. B12]
Metals and ions: Mg2+ (ATP-dependent DNA relaxing activity requires the presence of at least 1 mM MgCl2) [Sulfolobus sp.]; NaCl (required at concentrations of 50 mM) [Sulfolobus sp.]
Inhibitors (-): adenosine [Sulfolobus sp.]; ADP [Sulfolobus sp.]; coumermycin (coumermycin A) [Sulfolobus sp.]; CTP [Sulfolobus sp.]; dATP [Sulfolobus sp.]; GTP [Sulfolobus sp.]; NaCl (above 300 mM) [Sulfolobus sp.]; novobiocin [Sulfolobus sp.]; phosphate [Sulfolobus sp.]; UTP [Sulfolobus sp.]
Subunits: x * 65000, B-subunit with the ATP-binding site, + x * 85000, A-subunit with nicking-closing activity [Sulfolobus sp.]
Molecular weight: 65000 Da (x * 65000, B-subunit with the ATP-binding site, + x * 85000, A-subunit with nicking-closing activity) [Sulfolobus sp.]; 85000 Da (x * 65000, B-subunit with the ATP-binding site, + x * 85000, A-subunit with nicking-closing activity) [Sulfolobus sp.]
Temperature optimum: 80 °C [Sulfolobus sp.]
Temperature range: 75-85 °C (no DNA relaxing activity below 75°C and above 80°C) [Sulfolobus sp.]
Purification: partial [Sulfolobus sp.]

Carbonera, D.; Rovati, L.; Guano, F.; Balestrazzi, A. Purification and properties of DNA topoisomerase II from Daucus carota cells (1995), J. Exp. Bot., 46, 347-354.
Organisms: Daucus carota
Substrates and products: unknotts knotted P4 DNA; network of DNA rings + ATP + H2O -> monomeric DNA circles + ADP + phosphate (decatenation); network of DNA rings + ATP + H2O -> monomeric DNA circles + ADP + phosphate (decatenation of Trypanosoma cruzi kDNA); supercoiled DNA + ATP + H2O -> catenated DNA networks + ADP + phosphate (catenation); supercoiled DNA + ATP + H2O -> relaxed DNA + ADP + phosphate (relaxation)
Inhibitors (-): Nalidixic acid; novobiocin; VP-16 (4'-Demethlepipodophyllotoxin 9-(4,6-O-ethylidene-beta-D-glucopyranoside))
Subunits: dimer (2 * 70000, SDS-PAGE)
Molecular weight: 70000 Da (2 * 70000, SDS-PAGE); 123000 Da (glycerol gradient centrifugation)
Purification: partial

Douc-Rasy, S.; Kayser, A.; Riou, J.F.; Riou, G. ATP-independent type II topoisomerase from trypanosomes (1986), Proc. Natl. Acad. Sci. USA, 83, 7152-7156.
Organisms: Trypanosoma cruzi
Substrates and products: the enzyme can alter the linking number of DNA only in steps of two; unknotting activity; no ATPase activity; network of DNA rings + ATP + H2O -> monomeric DNA circles + ADP + phosphate (decatenation); supercoiled DNA + ATP + H2O -> catenated DNA networks + ADP + phosphate (catenation); supercoiled DNA + ATP + H2O -> catenated DNA networks + ADP + phosphate (catenation in absence of ATP); supercoiled DNA + ATP + H2O -> relaxed DNA + ADP + phosphate (relaxation)
Metals and ions: Ca2+ (can substitute for Mg2+); K+ (required); Mg2+ (required); Mn2+ (can substitute for Mg2+)
Inhibitors (-): Berenil; Clorobiocin; coumermycin (coumermycin A2); ellipticines; Hydroxystilbamidine; KCl (above 50 mM); NaCl (above 50 mM)
Molecular weight: 200000 Da (sedimentation equilibrium centrifugation)

Inagaki, T.; Kaneda, K.; Suzuki, Y.; Hirai, H.; Nomura, E.; Sakakibara, T.; Yamauchi, Y.; Huang, L.H.; Norcia M.; Wondrack, L.M.; Sutcliffe, J.A.; Kojima, N. CJ-12,372, a novel topoisomerase II inhibitor: Fermentation, isolation, structure elucidation and biological activities (1998), J. Antibiot., 51, 112-116.
Organisms: Bacteria
Substrates and products: network of DNA rings + ATP + H2O -> monomeric DNA circles + ADP + phosphate (decatenation); supercoiled DNA + ATP + H2O -> catenated DNA networks + ADP + phosphate (catenation); supercoiled DNA + ATP + H2O -> relaxed DNA + ADP + phosphate (relaxation)
Inhibitors (-): Isochroman carboxylic acid (CJ-12,373, isolated from Penicillium sp. CL22557)

Tepe, J.J.; Madalengoitia, J.S.; Slunt, K.M.; Werbovetz, K.W.; Spoors, P.G.; Macdonald, T.L. Inhibition of DNA topoisomerase II by azaelliptitoxins functionalized in the variable substituent domain (1996), J. Med. Chem., 39, 2188-2196.
Organisms: Homo sapiens
Substrates and products: network of DNA rings + ATP + H2O -> monomeric DNA circles + ADP + phosphate (decatenation); supercoiled DNA + ATP + H2O -> catenated DNA networks + ADP + phosphate (catenation); supercoiled DNA + ATP + H2O -> relaxed DNA + ADP + phosphate (relaxation)
Inhibitors (-): 11-(4-Cyanoanilino)azatoxin; C11-substituted derivatives of azaelliptitoxin

Sumner, A.T. The distribution of topoisomerase II on mammalian chromosomes (1996), Chromosome Res., 4, 5-14.
Organisms: Mammalia
Natural substrates and products: functions in chromosome condensation and segregation
Substrates and products: network of DNA rings + ATP + H2O -> monomeric DNA circles + ADP + phosphate (decatenation); supercoiled DNA + ATP + H2O -> catenated DNA networks + ADP + phosphate (catenation); supercoiled DNA + ATP + H2O -> relaxed DNA + ADP + phosphate (relaxation)
Localisation: chromosome (distribution)

Wells, N.J.; Fry, A.M.; Guano, F.; Norbury, C.; Hickinson, I.D. Cell cycle phase-specific phosphorylation of human topoisomerase II alpha. Evidence of a role for protein kinase C (1995), J. Biol. Chem., 270, 28357-28363.
Organisms: Homo sapiens
Substrates and products: network of DNA rings + ATP + H2O -> monomeric DNA circles + ADP + phosphate (decatenation); supercoiled DNA + ATP + H2O -> catenated DNA networks + ADP + phosphate (catenation); supercoiled DNA + ATP + H2O -> relaxed DNA + ADP + phosphate (relaxation)
Activators (+): phosphorylation by protein kinase C strongly enhances activity
Localisation: nucleus
Source tissue: HeLa cell
Cloning: oligohistidine-tagged recombinant domains of topoisomerase IIalpha overexpressed in Escherichia coli

Froehlich-Ammon, S.J.; Patchan, M.W.; Osheroff, N.; Thompson, R.B. Topoisomerase II binds to ellipticine in the absence or presence of DNA. Characterization of enzyme-drug interactions by fluorescence spectroscopy (1995), J. Biol. Chem., 270, 14998-15004.
Organisms: Saccharomyces cerevisiae
Substrates and products: network of DNA rings + ATP + H2O -> monomeric DNA circles + ADP + phosphate (decatenation); supercoiled DNA + ATP + H2O -> catenated DNA networks + ADP + phosphate (catenation); supercoiled DNA + ATP + H2O -> relaxed DNA + ADP + phosphate (relaxation)
Inhibitors (-): ellipticines (mechanism of drug action, characterization of the interaction between ellipticine and the enzyme)

Meller, V.H.; Fisher, P.A. Nuclear distribution of Drosophila DNA topoisomerase II is sensitive to both RNase and DNase (1995), J. Cell Sci., 108, 1651-1657.
Organisms: Drosophila melanogaster
Protein: Drosophila sp.
Substrates and products: network of DNA rings + ATP + H2O -> monomeric DNA circles + ADP + phosphate (decatenation); supercoiled DNA + ATP + H2O -> catenated DNA networks + ADP + phosphate (catenation); supercoiled DNA + ATP + H2O -> relaxed DNA + ADP + phosphate (relaxation)
Localisation: nucleus (enzyme has both RNA-dependent and DNA dependent anchorages)
Source tissue: embryo

Spitzner, J.R.; Chung, I.K.; Muller, M.T. Determination of 5' and 3' DNA triplex interference boundaries reveals the core DNA binding sequence for topoisomerase II (1995), J. Biol. Chem., 270, 5932-5943.
Organisms: eukaryota
Substrates and products: network of DNA rings + ATP + H2O -> monomeric DNA circles + ADP + phosphate (decatenation); supercoiled DNA + ATP + H2O -> catenated DNA networks + ADP + phosphate (catenation); supercoiled DNA + ATP + H2O -> relaxed DNA + ADP + phosphate (relaxation)
Inhibitors (-): triplex regions within 3 bases 5' or 7 bases 3' of cleavage sites blocked DNA cleavage, triplex formation outside of this region has no effect upon cleavage activity

Sakemi, S.; Inagaki, T.; Kaneda, K.; Hirai, H.; Iwata, E.; Sakakibara, T.; Yamauchi, Y.; Norcia, M.; Wondrack, L.M.; Sutcliffe, J.A. CJ-12,371 and CJ-12,372, two novel DNA gyrase inhibitors. Fermentation, isolation, structural elucidation and biological activities (1995), J. Antibiot., 48, 134-142.
Organisms: Escherichia coli
Substrates and products: network of DNA rings + ATP + H2O -> monomeric DNA circles + ADP + phosphate (decatenation); supercoiled DNA + ATP + H2O -> catenated DNA networks + ADP + phosphate (catenation); supercoiled DNA + ATP + H2O -> relaxed DNA + ADP + phosphate (relaxation)
Inhibitors (-): CJ-12,371 (inhibits both DNA supercoiling and relaxation without blocking religation, the inhibitor is isolated from the fermentation broth of an unidentified fungus); CJ-12,372 (inhibits both DNA supercoiling and relaxation without blocking religation, the inhibitor is isolated from the fermentation broth of an unidentified fungus)

Benchokroun, Y.; Couprie, J.; Larsen, A.K. Aurintricarboxylic acid, a putative inhibitor of apoptosis, is a potent inhibitor of DNA topoisomerase II in vitro and in Chinese hamster fibrosarcoma cells (1995), Biochem. Pharmacol., 49, 305-313.
Organisms: Cricetulus griseus
Substrates and products: network of DNA rings + ATP + H2O -> monomeric DNA circles + ADP + phosphate (decatenation); supercoiled DNA + ATP + H2O -> catenated DNA networks + ADP + phosphate (catenation); supercoiled DNA + ATP + H2O -> relaxed DNA + ADP + phosphate (relaxation)
Inhibitors (-): aurintricarboxylic acid
Localisation: nucleus
Source tissue: fibrosarcoma cell

Shapiro, T.A. Mitochondrial topoisomerase II activity is essential for kinetoplast DNA minicircle segregation (1994), Mol. Cell. Biol., 14, 3660-3667.
Organisms: Trypanosoma equiperdum
Natural substrates and products: activity is essential for kinetoplast DNA minicircle segregation
Substrates and products: network of DNA rings + ATP + H2O -> monomeric DNA circles + ADP + phosphate (decatenation); supercoiled DNA + ATP + H2O -> catenated DNA networks + ADP + phosphate (catenation); supercoiled DNA + ATP + H2O -> relaxed DNA + ADP + phosphate (relaxation)
Localisation: mitochondrion

Liu, Y.X.; Hsiung, Y.; Jannatipour, M.; Yeh, Y.; Nitiss, J.L. Yeast topoisomerase II mutants resistant to anti-topoisomerase agents: identification and characterization of new yeast topoisomerase II mutants selected for resistance to etoposide (1994), Cancer Res., 54, 2943-2951.
Organisms: Saccharomyces cerevisiae
Substrates and products: network of DNA rings + ATP + H2O -> monomeric DNA circles + ADP + phosphate (decatenation); supercoiled DNA + ATP + H2O -> catenated DNA networks + ADP + phosphate (catenation); supercoiled DNA + ATP + H2O -> relaxed DNA + ADP + phosphate (relaxation)
Variants: two mutants resistant to etoposide and amsacrine, and a third mutant partially resistant to etoposide and fluoroquinoline but not the amsacrine, that has an amino acid change at position 738

Park, S.H.; Lee, C.G.; Namkung, R.; Kim, C.G.; Park, S.D. Active DNA topoisomerase II with minimum molecular mass from regenerating rat liver (1994), Biochem. Mol. Biol. Int., 32, 641-650.
Organisms: Rattus norvegicus
Substrates and products: network of DNA rings + ATP + H2O -> monomeric DNA circles + ADP + phosphate (decatenation); supercoiled DNA + ATP + H2O -> catenated DNA networks + ADP + phosphate (catenation); supercoiled DNA + ATP + H2O -> relaxed DNA + ADP + phosphate (relaxation)
Inhibitors (-): Nalidixic acid (no inhibition); novobiocin (1 mM)
Source tissue: liver (regenerating)
Subunits: monomer (1 * 173000, bands of MW 55000 and MW 70000 detected by SDS-PAGE represent proteolytic products of the 173000 MW form, however these products retain the enzyme activities. The topoisomerase II consists of different functional domains, the whole enzyme is not required for its activity)
Molecular weight: 173000 Da (bands of MW 55000 and MW 70000 detected by SDS-PAGE represent proteolytic products of the 173000 MW form, however these products retain the enzyme activities. The topoisomerase II consists of different functional domains, the whole enzyme is not required for its activity)
Cloning: expression in Escherichia coli

Lindsley, J.E.; Wang, J.C. On the coupling between ATP usage and DNA transport by yeast DNA topoisomerase II (1993), J. Biol. Chem., 268, 8096-8104.
Organisms: Saccharomyces cerevisiae
Reaction and mechanism: ATP-dependent breakage, passage and rejoining of double-stranded DNA (model in which the DNA-bound enzyme acts as an ATP-operated clamp for the capture and transport of a second DNA segment)
Substrates and products: network of DNA rings + ATP + H2O -> monomeric DNA circles + ADP + phosphate (decatenation); supercoiled DNA + ATP + H2O -> catenated DNA networks + ADP + phosphate (catenation); supercoiled DNA + ATP + H2O -> relaxed DNA + ADP + phosphate (relaxation); supercoiled DNA + ATP + H2O -> relaxed DNA + ADP + phosphate (relaxation of negatively supercoiled DNA)

Zhang, Y.L.; Shen, Y.C.; Wang, Z.Q.; Chen, H.X.; Guo, X.; Cheng, Y.C.; Lee, K.H. Antitumor agents, 130, novel 4 beta-arylamino derivatives of 3',4'-didemethoxy-3',4'-dioxo-4-deoxypodophyllotoxin as potent inhibitors of human DNA topoisomerase II (1992), J. Nat. Prod., 55, 1100-1111.
Organisms: Homo sapiens
Substrates and products: network of DNA rings + ATP + H2O -> monomeric DNA circles + ADP + phosphate (decatenation); supercoiled DNA + ATP + H2O -> catenated DNA networks + ADP + phosphate (catenation); supercoiled DNA + ATP + H2O -> relaxed DNA + ADP + phosphate (relaxation)
Inhibitors (-): o-Quinone analogues of podophyllotoxin possessing various C-4 beta-aniline moieties

Oka, H.; Yoshinari, T.; Murai, T.; Kawamura, K.; Satoh, F.; Funaishi, K.; Okura, A.; Suda, H.; Okanishi, M.; Shizuri, Y. A new topoisomerase-II inhibitor, BE-10988, produced by a streptomycete. I. Taxonomy, fermentation, isolation and characterization (1991), J. Antibiot., 44, 486-491.
Organisms: Mus musculus
Substrates and products: network of DNA rings + ATP + H2O -> monomeric DNA circles + ADP + phosphate (decatenation); supercoiled DNA + ATP + H2O -> catenated DNA networks + ADP + phosphate (catenation); supercoiled DNA + ATP + H2O -> relaxed DNA + ADP + phosphate (relaxation)
Inhibitors (-): BE-10988 (the inhibitor is produced by a streptomycete)
Source tissue: P-388 cell (vincristine-resistant line and vincristine-sensitive line)

Ohta, T.; Hirose, S. Purification of a DNA supercoiling factor from the posterior silk gland of Bombyx mori (1990), Proc. Natl. Acad. Sci. USA, 87, 5307-5311.
Organisms: eukaryota
Substrates and products: in presence of a 50000 MW protein from the silk gland of Bombyx mori the enzyme introduces unconstrained negative supercoils into DNA; network of DNA rings + ATP + H2O -> monomeric DNA circles + ADP + phosphate (decatenation); supercoiled DNA + ATP + H2O -> catenated DNA networks + ADP + phosphate (catenation); supercoiled DNA + ATP + H2O -> relaxed DNA + ADP + phosphate (relaxation)

Luke, M.; Bogenhagen, D.F. Quantitation of type II topoisomerase in oocytes and eggs of Xenopus laevis (1989), Dev. Biol., 136, 459-468.
Organisms: Xenopus laevis
Substrates and products: network of DNA rings + ATP + H2O -> monomeric DNA circles + ADP + phosphate (decatenation); supercoiled DNA + ATP + H2O -> catenated DNA networks + ADP + phosphate (catenation); supercoiled DNA + ATP + H2O -> relaxed DNA + ADP + phosphate (relaxation)
Source tissue: egg; oocyte (the cellular content of the enzyme increases significantly when stage VI oocytes are hormonally stimulated into unfertilized eggs)

Mizushina, Y.; Ikuta, A.; Endoh, K.; Oshige, M.; Kasai, N.; Kamiya, K.; Satake, T.; Takazawa, H.; Morita, H.; Tomiyasu, H.; Yoshida, H.; Sugawara, F.; Sakaguchi, K. Inhibition of DNA polymerases and DNA topoisomerase II by triterpenes produced by plant callus (2003), Biochem. Biophys. Res. Commun., 305, 365-373.
Organisms: Homo sapiens
Protein: topoisomerase IIalpha
Inhibitors (-): 3alpha-corosolic acid (IC50: 0.083 mM; IC50: 0.089 mM); 3beta-corosolic acid (IC50: 0.049 mM); betulinic acid (IC50: 0.08 mM); corosolic acid (IC50: 0.043 mM); maslinic acid (IC50: 0.092 mM); oleanolic acid (IC50: 0.081 mM); ursolic acid (IC50: 0.036 mM)
Ki: 0.0108 mM for ursolic acid; 0.0494 mM for 3beta-corosolic acid
IC50: 0.036 mM for ursolic acid (IC50: 0.036 mM); 0.043 mM for corosolic acid (IC50: 0.043 mM); 0.049 mM for 3beta-corosolic acid (IC50: 0.049 mM); 0.08 mM for betulinic acid (IC50: 0.08 mM); 0.081 mM for oleanolic acid (IC50: 0.081 mM); 0.083 mM for 3alpha-corosolic acid (IC50: 0.083 mM); 0.089 mM for 3alpha-corosolic acid (IC50: 0.089 mM); 0.092 mM for maslinic acid (IC50: 0.092 mM)

Vance, J.R.; Bastow, K.F. Inhibition of DNA topoisomerase II catalytic activity by the antiviral agents 7-chloro-1,3-dihydroxyacridone and 1,3,7-trihydroxyacridone (1999), Biochem. Pharmacol., 58, 703-708.
Organisms: Homo sapiens
Substrates and products: supercoiled plasmid pBR322 DNA + ATP -> ? (relaxation of supercoiled DNA)
Inhibitors (-): 7-chloro-1,3-dihydroxyacridone (at both 0.2 mM and 0.1 mM, preincubation with the enzyme prior to the addition of DNA leads to the complete loss of DNA binding)